KDM5B (Homo sapiens): relations recorded in Comparative Toxicogenomics Database
Gene-to-gene relations here were derived automatically, often by joining two papers through a shared chemical. They need not mean that one gene acts on the other.

KDM5B controls expression of MLH1 [PMID 25043185].
KDM5B is affected by CGP 52608 [PMID 28238834]; Enterolactone [PMID 19167446]; FR900359 [PMID 37730182]; N(alpha)-methyl-L-tryptophan [PMID 31054353]; Resveratrol [PMID 19167446, 23557933]; acetylsalicylic acid [PMID 15928584]; all-trans-retinoic acid [PMID 15498508, 16788091, 22906706, 23724009]; antimycin A [PMID 33512557]; benzene [PMID 19162166]; benzo[a]pyrene [PMID 27901495]; benzo[a]pyrene diol epoxide I [PMID 19150397, 20018196]; berberine [PMID 27311644]; bisphenol A [PMID 25181051, 29275510, 30303745, 30816183, 31601247, 31610501 and 2 more]; cadmium atom [PMID 23369406]; carbamazepine [PMID 25979313]; cisplatin [PMID 27594783]; cobalt dichloride [PMID 19376846]; copper(II) sulfate [PMID 19549813]; coumestrol [PMID 19167446]; crocidolite asbestos [PMID 18687144]; cyclosporin A [PMID 27989131]; deguelin [PMID 33512557]; dioxygen [PMID 25043185]; doxorubicin [PMID 29803840]; ethanol [PMID 35149083].
KDM5B is affected by fenpyroximate [PMID 33512557]; fulvestrant [PMID 31601247]; fumonisin B1 [PMID 24280379]; hydrogen chloride [PMID 15046208]; niclosamide [PMID 36318118]; picoxystrobin [PMID 33512557]; pyrimidifen [PMID 33512557]; rotenone [PMID 33512557]; tamibarotene [PMID 15498508]; tebufenpyrad [PMID 33512557]; troglitazone [PMID 19140230]; uranium atom [PMID 15672453]; urethane [PMID 28818685]; valproic acid [PMID 23179753, 25979313].
KDM5B is in a complex with RORA.